ugpQ, glycerophosphodiester phosphodiesterase, cytosolic (Escherichia coli K-12)

Lipid-related gene in the LIPID MAPS Proteome Database (LMP007626). Gene ID 947955. UniProt P10908.

Synonyms: ECK3433; JW3414
Summary: Pho regulon. [More information is available at EcoGene: EG11050]. UgpQ is a cytosolic glycerophosphodiester phosphodiesterase with broad substrate specificity . [More information is available at EcoCyc: EG11050].
Biophysicochemical Properties: Kinetic parameters: KM=0.22 mM for glycerophosphoethanolamine {ECO:0000269 PubMed:18083802}; KM=0.66 mM for glycerophosphoserine {ECO:0000269 PubMed:18083802}; KM=0.62 mM for glycerophosphoglycerol {ECO:0000269 PubMed:18083802}; KM=0.39 mM for glycerophosphoinositol {ECO:0000269 PubMed:18083802}; KM=2.0 mM for glycerophosphocholine {ECO:0000269 PubMed:18083802}; pH dependence: Optimum pH is 7.5. {ECO:0000269 PubMed:18083802};
Catalytic Activity: A glycerophosphodiester + H(2)O = an alcohol + sn-glycerol 3-phosphate. {ECO:0000269 PubMed:18083802}.
Cofactor: Name=Mg(2+); Xref=ChEBI:CHEBI:18420; Evidence={ECO:0000269 PubMed:18083802}; Name=Co(2+); Xref=ChEBI:CHEBI:48828; Evidence={ECO:0000269 PubMed:18083802}; Name=Mn(2+); Xref=ChEBI:CHEBI:29035; Evidence={ECO:0000269 PubMed:18083802};
Function: Glycerophosphoryl diester phosphodiesterase hydrolyzes deacylated phospholipids to G3P and the corresponding alcohols.
Induction: Up-regulated by low levels of phosphate in the medium. {ECO:0000269 PubMed:18083802}.
Similarity: Belongs to the glycerophosphoryl diester phosphodiesterase family. {ECO:0000305}.
Similarity: Contains 1 GP-PDE domain. {ECO:0000305}.
Subcellular Location: Cytoplasm {ECO:0000269 PubMed:18083802}.
KEGG pathways: Glycerophospholipid metabolism
BioCyc pathways: glycerol and glycerophosphodiester degradation; glycerol degradation I; glycerophosphodiester degradation
GO function: glycerophosphocholine phosphodiesterase activity (IDA); glycerophosphodiester phosphodiesterase activity (IDA); glycerophosphoinositol glycerophosphodiesterase activity (IDA); magnesium ion binding (IDA)
GO process: glycerol metabolic process (IEA); lipid metabolic process (IEA)
GO component: cytoplasm (IEA)
Domains: Glycerophosphoryl diester phosphodiesterase; PLC-like phosphodiesterase, TIM beta/alpha-barrel domain